Reaction: ATP + Hydrogencarbonate + Eicosanoyl-CoA <-> ADP + Phosphate + H+ + alpha-Carboxyeicosanoyl-CoA (SABIO-RK)

Mycobacterium tuberculosis: biotin carboxylase (EC 2.1.3 6.3.4.14), accA3 (P96890), accD4 (O53578), accD5 (P9WQH7), accE5 (P96886). Source: Functional reconstitution of the Mycobacterium tuberculosis long- chain acyl-CoA carboxylase from multiple acyl-CoA subunits (PMID 28222482).
  - Eicosanoyl-CoA + Hydrogencarbonate + ATP => ADP + alpha-Carboxyeicosanoyl-CoA + H+ + Phosphate; cofactor Mg2+, Biotin; rate law Michaelis-Menten; recombinant; 30 °C; Vmax 4.067e-08 ± 8.333e-09 mol s^-1 g^-1, concentration(Eicosanoyl-CoA) 1e-06 to 0.0005 M, kcat/Km(Eicosanoyl-CoA) 63 M^-1 s^-1, concentration(Mg2+) 0.008 M, concentration(unknown compound) 1e-06 M, Km(Eicosanoyl-CoA) 3.2e-05 ± 4e-06 M, concentration(ATP) 0.002 M, concentration(Hydrogencarbonate) 0.05 M